MNXR130146: streptopain

Reaction: AG-3-nitrotyrosine + 2-Aminobenzoyl-LIK = 2-Aminobenzoyl-LIKAG-3-nitrotyrosine + H2O
Not balanced or not checked.
EC numbers: 3.4.22.10 (streptopain)

The same reaction in each source database:
- SABIO-RK 10909: H2O + 2-Aminobenzoyl-LIKAG-3-nitrotyrosine = AG-3-nitrotyrosine + 2-Aminobenzoyl-LIK
